Ketoconazole
Bos, Comparative Toxicogenomics Database, MeSH D007654

Effects on cell and tissue processes:
- Ketoconazole inhibits the reaction [iron(III)-ascorbic acid complex results in increased membrane lipid catabolic process], in Brain (PMID 1884432)
- Ketoconazole results in decreased membrane lipid catabolic process, in Brain (PMID 1884432)
